Organism: Homo sapiens
Category: Metabolic

Summary
Metabolites of Piracetam are predicted with biotransformer.

Proteins
Cytochrome P450 3A4 (CYP3A4, P08684)

Compounds and other labels in the diagram
Liver

References
PMID 35536252, PMID 11181494, PMID 3460094, PMID 3267210

Pathway: Piracetam Predicted Metabolism Pathway (SMP0174609, PW176284)